belinostat (part 3 of 3)
Homo sapiens, Comparative Toxicogenomics Database, MeSH C487081

- [NOG protein co-treated with belinostat co-treated with dorsomorphin co-treated with 4-(5-benzo(1,3)dioxol-5-yl-4-pyridin-2-yl-1H-imidazol-2-yl)benzamide] results in decreased expression of SLC27A2 mRNA (PMID 27188386)
- [NOG protein co-treated with belinostat co-treated with dorsomorphin co-treated with 4-(5-benzo(1,3)dioxol-5-yl-4-pyridin-2-yl-1H-imidazol-2-yl)benzamide] results in decreased expression of SLC9B2 mRNA (PMID 27188386)
- [NOG protein co-treated with belinostat co-treated with dorsomorphin co-treated with 4-(5-benzo(1,3)dioxol-5-yl-4-pyridin-2-yl-1H-imidazol-2-yl)benzamide] results in decreased expression of SMOC1 mRNA (PMID 27188386)
- [NOG protein co-treated with belinostat co-treated with dorsomorphin co-treated with 4-(5-benzo(1,3)dioxol-5-yl-4-pyridin-2-yl-1H-imidazol-2-yl)benzamide] results in decreased expression of SOX6 mRNA (PMID 27188386)
- [NOG protein co-treated with belinostat co-treated with dorsomorphin co-treated with 4-(5-benzo(1,3)dioxol-5-yl-4-pyridin-2-yl-1H-imidazol-2-yl)benzamide] results in decreased expression of TNC mRNA (PMID 27188386)
- [NOG protein co-treated with belinostat co-treated with dorsomorphin co-treated with 4-(5-benzo(1,3)dioxol-5-yl-4-pyridin-2-yl-1H-imidazol-2-yl)benzamide] results in decreased expression of TOX2 mRNA (PMID 27188386)
- [NOG protein co-treated with belinostat co-treated with dorsomorphin co-treated with 4-(5-benzo(1,3)dioxol-5-yl-4-pyridin-2-yl-1H-imidazol-2-yl)benzamide] results in decreased expression of ZEB1 mRNA (PMID 27188386)
- [NOG protein co-treated with belinostat co-treated with dorsomorphin co-treated with 4-(5-benzo(1,3)dioxol-5-yl-4-pyridin-2-yl-1H-imidazol-2-yl)benzamide] results in increased expression of NPFFR2 mRNA (PMID 27188386)
- [NOG protein co-treated with belinostat co-treated with dorsomorphin co-treated with 4-(5-benzo(1,3)dioxol-5-yl-4-pyridin-2-yl-1H-imidazol-2-yl)benzamide] results in increased expression of NPY mRNA (PMID 27188386)
- [NOG protein co-treated with belinostat co-treated with dorsomorphin co-treated with 4-(5-benzo(1,3)dioxol-5-yl-4-pyridin-2-yl-1H-imidazol-2-yl)benzamide] results in increased expression of NQO1 mRNA (PMID 27188386)
- [NOG protein co-treated with belinostat co-treated with dorsomorphin co-treated with 4-(5-benzo(1,3)dioxol-5-yl-4-pyridin-2-yl-1H-imidazol-2-yl)benzamide] results in increased expression of NRP1 mRNA (PMID 27188386)
- [NOG protein co-treated with belinostat co-treated with dorsomorphin co-treated with 4-(5-benzo(1,3)dioxol-5-yl-4-pyridin-2-yl-1H-imidazol-2-yl)benzamide] results in increased expression of NWD2 mRNA (PMID 27188386)
- [NOG protein co-treated with belinostat co-treated with dorsomorphin co-treated with 4-(5-benzo(1,3)dioxol-5-yl-4-pyridin-2-yl-1H-imidazol-2-yl)benzamide] results in increased expression of OLFML3 mRNA (PMID 27188386)
- [NOG protein co-treated with belinostat co-treated with dorsomorphin co-treated with 4-(5-benzo(1,3)dioxol-5-yl-4-pyridin-2-yl-1H-imidazol-2-yl)benzamide] results in increased expression of PAX3 mRNA (PMID 27188386)
- [NOG protein co-treated with belinostat co-treated with dorsomorphin co-treated with 4-(5-benzo(1,3)dioxol-5-yl-4-pyridin-2-yl-1H-imidazol-2-yl)benzamide] results in increased expression of PAX7 mRNA (PMID 27188386)
- [NOG protein co-treated with belinostat co-treated with dorsomorphin co-treated with 4-(5-benzo(1,3)dioxol-5-yl-4-pyridin-2-yl-1H-imidazol-2-yl)benzamide] results in increased expression of PCDH10 mRNA (PMID 27188386)
- [NOG protein co-treated with belinostat co-treated with dorsomorphin co-treated with 4-(5-benzo(1,3)dioxol-5-yl-4-pyridin-2-yl-1H-imidazol-2-yl)benzamide] results in increased expression of PCDH11Y mRNA (PMID 27188386)
- [NOG protein co-treated with belinostat co-treated with dorsomorphin co-treated with 4-(5-benzo(1,3)dioxol-5-yl-4-pyridin-2-yl-1H-imidazol-2-yl)benzamide] results in increased expression of PDGFA mRNA (PMID 27188386)
- [NOG protein co-treated with belinostat co-treated with dorsomorphin co-treated with 4-(5-benzo(1,3)dioxol-5-yl-4-pyridin-2-yl-1H-imidazol-2-yl)benzamide] results in increased expression of PDLIM1 mRNA (PMID 27188386)
- [NOG protein co-treated with belinostat co-treated with dorsomorphin co-treated with 4-(5-benzo(1,3)dioxol-5-yl-4-pyridin-2-yl-1H-imidazol-2-yl)benzamide] results in increased expression of PDPN mRNA (PMID 27188386)
- [NOG protein co-treated with belinostat co-treated with dorsomorphin co-treated with 4-(5-benzo(1,3)dioxol-5-yl-4-pyridin-2-yl-1H-imidazol-2-yl)benzamide] results in increased expression of PHLDA2 mRNA (PMID 27188386)
- [NOG protein co-treated with belinostat co-treated with dorsomorphin co-treated with 4-(5-benzo(1,3)dioxol-5-yl-4-pyridin-2-yl-1H-imidazol-2-yl)benzamide] results in increased expression of PIPOX mRNA (PMID 27188386)
- [NOG protein co-treated with belinostat co-treated with dorsomorphin co-treated with 4-(5-benzo(1,3)dioxol-5-yl-4-pyridin-2-yl-1H-imidazol-2-yl)benzamide] results in increased expression of PKDCC mRNA (PMID 27188386)
- [NOG protein co-treated with belinostat co-treated with dorsomorphin co-treated with 4-(5-benzo(1,3)dioxol-5-yl-4-pyridin-2-yl-1H-imidazol-2-yl)benzamide] results in increased expression of PLA2G2A mRNA (PMID 27188386)
- [NOG protein co-treated with belinostat co-treated with dorsomorphin co-treated with 4-(5-benzo(1,3)dioxol-5-yl-4-pyridin-2-yl-1H-imidazol-2-yl)benzamide] results in increased expression of PLA2G4A mRNA (PMID 27188386)
- [NOG protein co-treated with belinostat co-treated with dorsomorphin co-treated with 4-(5-benzo(1,3)dioxol-5-yl-4-pyridin-2-yl-1H-imidazol-2-yl)benzamide] results in increased expression of PLAAT3 mRNA (PMID 27188386)
- [NOG protein co-treated with belinostat co-treated with dorsomorphin co-treated with 4-(5-benzo(1,3)dioxol-5-yl-4-pyridin-2-yl-1H-imidazol-2-yl)benzamide] results in increased expression of PLAU mRNA (PMID 27188386)
- [NOG protein co-treated with belinostat co-treated with dorsomorphin co-treated with 4-(5-benzo(1,3)dioxol-5-yl-4-pyridin-2-yl-1H-imidazol-2-yl)benzamide] results in increased expression of PODXL mRNA (PMID 27188386)
- [NOG protein co-treated with belinostat co-treated with dorsomorphin co-treated with 4-(5-benzo(1,3)dioxol-5-yl-4-pyridin-2-yl-1H-imidazol-2-yl)benzamide] results in increased expression of POLR3G mRNA (PMID 27188386)
- [NOG protein co-treated with belinostat co-treated with dorsomorphin co-treated with 4-(5-benzo(1,3)dioxol-5-yl-4-pyridin-2-yl-1H-imidazol-2-yl)benzamide] results in increased expression of POU2F3 mRNA (PMID 27188386)
- [NOG protein co-treated with belinostat co-treated with dorsomorphin co-treated with 4-(5-benzo(1,3)dioxol-5-yl-4-pyridin-2-yl-1H-imidazol-2-yl)benzamide] results in increased expression of POU5F1B mRNA (PMID 27188386)
- [NOG protein co-treated with belinostat co-treated with dorsomorphin co-treated with 4-(5-benzo(1,3)dioxol-5-yl-4-pyridin-2-yl-1H-imidazol-2-yl)benzamide] results in increased expression of POU5F1P3 mRNA (PMID 27188386)
- [NOG protein co-treated with belinostat co-treated with dorsomorphin co-treated with 4-(5-benzo(1,3)dioxol-5-yl-4-pyridin-2-yl-1H-imidazol-2-yl)benzamide] results in increased expression of POU5F1P4 mRNA (PMID 27188386)
- [NOG protein co-treated with belinostat co-treated with dorsomorphin co-treated with 4-(5-benzo(1,3)dioxol-5-yl-4-pyridin-2-yl-1H-imidazol-2-yl)benzamide] results in increased expression of PPARGC1B mRNA (PMID 27188386)
- [NOG protein co-treated with belinostat co-treated with dorsomorphin co-treated with 4-(5-benzo(1,3)dioxol-5-yl-4-pyridin-2-yl-1H-imidazol-2-yl)benzamide] results in increased expression of PPIC mRNA (PMID 27188386)
- [NOG protein co-treated with belinostat co-treated with dorsomorphin co-treated with 4-(5-benzo(1,3)dioxol-5-yl-4-pyridin-2-yl-1H-imidazol-2-yl)benzamide] results in increased expression of PPM1K mRNA (PMID 27188386)
- [NOG protein co-treated with belinostat co-treated with dorsomorphin co-treated with 4-(5-benzo(1,3)dioxol-5-yl-4-pyridin-2-yl-1H-imidazol-2-yl)benzamide] results in increased expression of PPP1R3B mRNA (PMID 27188386)
- [NOG protein co-treated with belinostat co-treated with dorsomorphin co-treated with 4-(5-benzo(1,3)dioxol-5-yl-4-pyridin-2-yl-1H-imidazol-2-yl)benzamide] results in increased expression of PRDM14 mRNA (PMID 27188386)
- [NOG protein co-treated with belinostat co-treated with dorsomorphin co-treated with 4-(5-benzo(1,3)dioxol-5-yl-4-pyridin-2-yl-1H-imidazol-2-yl)benzamide] results in increased expression of PRKACA mRNA (PMID 27188386)
- [NOG protein co-treated with belinostat co-treated with dorsomorphin co-treated with 4-(5-benzo(1,3)dioxol-5-yl-4-pyridin-2-yl-1H-imidazol-2-yl)benzamide] results in increased expression of PRR15 mRNA (PMID 27188386)
- [NOG protein co-treated with belinostat co-treated with dorsomorphin co-treated with 4-(5-benzo(1,3)dioxol-5-yl-4-pyridin-2-yl-1H-imidazol-2-yl)benzamide] results in increased expression of RAB3C mRNA (PMID 27188386)
- [NOG protein co-treated with belinostat co-treated with dorsomorphin co-treated with 4-(5-benzo(1,3)dioxol-5-yl-4-pyridin-2-yl-1H-imidazol-2-yl)benzamide] results in increased expression of RABGAP1L mRNA (PMID 27188386)
- [NOG protein co-treated with belinostat co-treated with dorsomorphin co-treated with 4-(5-benzo(1,3)dioxol-5-yl-4-pyridin-2-yl-1H-imidazol-2-yl)benzamide] results in increased expression of RARRES2 mRNA (PMID 27188386)
- [NOG protein co-treated with belinostat co-treated with dorsomorphin co-treated with 4-(5-benzo(1,3)dioxol-5-yl-4-pyridin-2-yl-1H-imidazol-2-yl)benzamide] results in increased expression of RHOB mRNA (PMID 27188386)
- [NOG protein co-treated with belinostat co-treated with dorsomorphin co-treated with 4-(5-benzo(1,3)dioxol-5-yl-4-pyridin-2-yl-1H-imidazol-2-yl)benzamide] results in increased expression of RNF144B mRNA (PMID 27188386)
- [NOG protein co-treated with belinostat co-treated with dorsomorphin co-treated with 4-(5-benzo(1,3)dioxol-5-yl-4-pyridin-2-yl-1H-imidazol-2-yl)benzamide] results in increased expression of RNF150 mRNA (PMID 27188386)
- [NOG protein co-treated with belinostat co-treated with dorsomorphin co-treated with 4-(5-benzo(1,3)dioxol-5-yl-4-pyridin-2-yl-1H-imidazol-2-yl)benzamide] results in increased expression of RNF217 mRNA (PMID 27188386)
- [NOG protein co-treated with belinostat co-treated with dorsomorphin co-treated with 4-(5-benzo(1,3)dioxol-5-yl-4-pyridin-2-yl-1H-imidazol-2-yl)benzamide] results in increased expression of RTP1 mRNA (PMID 27188386)
- [NOG protein co-treated with belinostat co-treated with dorsomorphin co-treated with 4-(5-benzo(1,3)dioxol-5-yl-4-pyridin-2-yl-1H-imidazol-2-yl)benzamide] results in increased expression of RUNX1T1 mRNA (PMID 27188386)
- [NOG protein co-treated with belinostat co-treated with dorsomorphin co-treated with 4-(5-benzo(1,3)dioxol-5-yl-4-pyridin-2-yl-1H-imidazol-2-yl)benzamide] results in increased expression of S100A10 mRNA (PMID 27188386)
- [NOG protein co-treated with belinostat co-treated with dorsomorphin co-treated with 4-(5-benzo(1,3)dioxol-5-yl-4-pyridin-2-yl-1H-imidazol-2-yl)benzamide] results in increased expression of SAT1 mRNA (PMID 27188386)
- [NOG protein co-treated with belinostat co-treated with dorsomorphin co-treated with 4-(5-benzo(1,3)dioxol-5-yl-4-pyridin-2-yl-1H-imidazol-2-yl)benzamide] results in increased expression of SCG3 mRNA (PMID 27188386)
- [NOG protein co-treated with belinostat co-treated with dorsomorphin co-treated with 4-(5-benzo(1,3)dioxol-5-yl-4-pyridin-2-yl-1H-imidazol-2-yl)benzamide] results in increased expression of SCGB3A2 mRNA (PMID 27188386)
- [NOG protein co-treated with belinostat co-treated with dorsomorphin co-treated with 4-(5-benzo(1,3)dioxol-5-yl-4-pyridin-2-yl-1H-imidazol-2-yl)benzamide] results in increased expression of SCML1 mRNA (PMID 27188386)
- [NOG protein co-treated with belinostat co-treated with dorsomorphin co-treated with 4-(5-benzo(1,3)dioxol-5-yl-4-pyridin-2-yl-1H-imidazol-2-yl)benzamide] results in increased expression of SCNN1A mRNA (PMID 27188386)
- [NOG protein co-treated with belinostat co-treated with dorsomorphin co-treated with 4-(5-benzo(1,3)dioxol-5-yl-4-pyridin-2-yl-1H-imidazol-2-yl)benzamide] results in increased expression of SEMA3E mRNA (PMID 27188386)
- [NOG protein co-treated with belinostat co-treated with dorsomorphin co-treated with 4-(5-benzo(1,3)dioxol-5-yl-4-pyridin-2-yl-1H-imidazol-2-yl)benzamide] results in increased expression of SEPTIN6 mRNA (PMID 27188386)
- [NOG protein co-treated with belinostat co-treated with dorsomorphin co-treated with 4-(5-benzo(1,3)dioxol-5-yl-4-pyridin-2-yl-1H-imidazol-2-yl)benzamide] results in increased expression of SERPINB9 mRNA (PMID 27188386)
- [NOG protein co-treated with belinostat co-treated with dorsomorphin co-treated with 4-(5-benzo(1,3)dioxol-5-yl-4-pyridin-2-yl-1H-imidazol-2-yl)benzamide] results in increased expression of SERPINI1 mRNA (PMID 27188386)
- [NOG protein co-treated with belinostat co-treated with dorsomorphin co-treated with 4-(5-benzo(1,3)dioxol-5-yl-4-pyridin-2-yl-1H-imidazol-2-yl)benzamide] results in increased expression of SEZ6 mRNA (PMID 27188386)
- [NOG protein co-treated with belinostat co-treated with dorsomorphin co-treated with 4-(5-benzo(1,3)dioxol-5-yl-4-pyridin-2-yl-1H-imidazol-2-yl)benzamide] results in increased expression of SFMBT2 mRNA (PMID 27188386)
- [NOG protein co-treated with belinostat co-treated with dorsomorphin co-treated with 4-(5-benzo(1,3)dioxol-5-yl-4-pyridin-2-yl-1H-imidazol-2-yl)benzamide] results in increased expression of SGK3 mRNA (PMID 27188386)
- [NOG protein co-treated with belinostat co-treated with dorsomorphin co-treated with 4-(5-benzo(1,3)dioxol-5-yl-4-pyridin-2-yl-1H-imidazol-2-yl)benzamide] results in increased expression of SLC1A3 mRNA (PMID 27188386)
- [NOG protein co-treated with belinostat co-treated with dorsomorphin co-treated with 4-(5-benzo(1,3)dioxol-5-yl-4-pyridin-2-yl-1H-imidazol-2-yl)benzamide] results in increased expression of SLC35D3 mRNA (PMID 27188386)
- [NOG protein co-treated with belinostat co-treated with dorsomorphin co-treated with 4-(5-benzo(1,3)dioxol-5-yl-4-pyridin-2-yl-1H-imidazol-2-yl)benzamide] results in increased expression of SLC38A4 mRNA (PMID 27188386)
- [NOG protein co-treated with belinostat co-treated with dorsomorphin co-treated with 4-(5-benzo(1,3)dioxol-5-yl-4-pyridin-2-yl-1H-imidazol-2-yl)benzamide] results in increased expression of SLC38A6 mRNA (PMID 27188386)
- [NOG protein co-treated with belinostat co-treated with dorsomorphin co-treated with 4-(5-benzo(1,3)dioxol-5-yl-4-pyridin-2-yl-1H-imidazol-2-yl)benzamide] results in increased expression of SLCO1B1 mRNA (PMID 27188386)
- [NOG protein co-treated with belinostat co-treated with dorsomorphin co-treated with 4-(5-benzo(1,3)dioxol-5-yl-4-pyridin-2-yl-1H-imidazol-2-yl)benzamide] results in increased expression of SLCO4C1 mRNA (PMID 27188386)
- [NOG protein co-treated with belinostat co-treated with dorsomorphin co-treated with 4-(5-benzo(1,3)dioxol-5-yl-4-pyridin-2-yl-1H-imidazol-2-yl)benzamide] results in increased expression of SLIT1 mRNA (PMID 27188386)
- [NOG protein co-treated with belinostat co-treated with dorsomorphin co-treated with 4-(5-benzo(1,3)dioxol-5-yl-4-pyridin-2-yl-1H-imidazol-2-yl)benzamide] results in increased expression of SMARCA2 mRNA (PMID 27188386)
- [NOG protein co-treated with belinostat co-treated with dorsomorphin co-treated with 4-(5-benzo(1,3)dioxol-5-yl-4-pyridin-2-yl-1H-imidazol-2-yl)benzamide] results in increased expression of SNAI2 mRNA (PMID 27188386)
- [NOG protein co-treated with belinostat co-treated with dorsomorphin co-treated with 4-(5-benzo(1,3)dioxol-5-yl-4-pyridin-2-yl-1H-imidazol-2-yl)benzamide] results in increased expression of SNAP25 mRNA (PMID 27188386)
- [NOG protein co-treated with belinostat co-treated with dorsomorphin co-treated with 4-(5-benzo(1,3)dioxol-5-yl-4-pyridin-2-yl-1H-imidazol-2-yl)benzamide] results in increased expression of SOX8 mRNA (PMID 27188386)
- [NOG protein co-treated with belinostat co-treated with dorsomorphin co-treated with 4-(5-benzo(1,3)dioxol-5-yl-4-pyridin-2-yl-1H-imidazol-2-yl)benzamide] results in increased expression of SP140L mRNA (PMID 27188386)
- [NOG protein co-treated with belinostat co-treated with dorsomorphin co-treated with 4-(5-benzo(1,3)dioxol-5-yl-4-pyridin-2-yl-1H-imidazol-2-yl)benzamide] results in increased expression of STMN2 mRNA (PMID 27188386)
- [NOG protein co-treated with belinostat co-treated with dorsomorphin co-treated with 4-(5-benzo(1,3)dioxol-5-yl-4-pyridin-2-yl-1H-imidazol-2-yl)benzamide] results in increased expression of SULT1C2 mRNA (PMID 27188386)
- [NOG protein co-treated with belinostat co-treated with dorsomorphin co-treated with 4-(5-benzo(1,3)dioxol-5-yl-4-pyridin-2-yl-1H-imidazol-2-yl)benzamide] results in increased expression of TACSTD2 mRNA (PMID 27188386)
- [NOG protein co-treated with belinostat co-treated with dorsomorphin co-treated with 4-(5-benzo(1,3)dioxol-5-yl-4-pyridin-2-yl-1H-imidazol-2-yl)benzamide] results in increased expression of TAFA2 mRNA (PMID 27188386)
- [NOG protein co-treated with belinostat co-treated with dorsomorphin co-treated with 4-(5-benzo(1,3)dioxol-5-yl-4-pyridin-2-yl-1H-imidazol-2-yl)benzamide] results in increased expression of TC2N mRNA (PMID 27188386)
- [NOG protein co-treated with belinostat co-treated with dorsomorphin co-treated with 4-(5-benzo(1,3)dioxol-5-yl-4-pyridin-2-yl-1H-imidazol-2-yl)benzamide] results in increased expression of TFAP2A mRNA (PMID 27188386)
- [NOG protein co-treated with belinostat co-treated with dorsomorphin co-treated with 4-(5-benzo(1,3)dioxol-5-yl-4-pyridin-2-yl-1H-imidazol-2-yl)benzamide] results in increased expression of TFAP2B mRNA (PMID 27188386)
- [NOG protein co-treated with belinostat co-treated with dorsomorphin co-treated with 4-(5-benzo(1,3)dioxol-5-yl-4-pyridin-2-yl-1H-imidazol-2-yl)benzamide] results in increased expression of TFAP2C mRNA (PMID 27188386)
- [NOG protein co-treated with belinostat co-treated with dorsomorphin co-treated with 4-(5-benzo(1,3)dioxol-5-yl-4-pyridin-2-yl-1H-imidazol-2-yl)benzamide] results in increased expression of TFPI mRNA (PMID 27188386)
- [NOG protein co-treated with belinostat co-treated with dorsomorphin co-treated with 4-(5-benzo(1,3)dioxol-5-yl-4-pyridin-2-yl-1H-imidazol-2-yl)benzamide] results in increased expression of THRB mRNA (PMID 27188386)
- [NOG protein co-treated with belinostat co-treated with dorsomorphin co-treated with 4-(5-benzo(1,3)dioxol-5-yl-4-pyridin-2-yl-1H-imidazol-2-yl)benzamide] results in increased expression of TMEM30B mRNA (PMID 27188386)
- [NOG protein co-treated with belinostat co-treated with dorsomorphin co-treated with 4-(5-benzo(1,3)dioxol-5-yl-4-pyridin-2-yl-1H-imidazol-2-yl)benzamide] results in increased expression of TMEM64 mRNA (PMID 27188386)
- [NOG protein co-treated with belinostat co-treated with dorsomorphin co-treated with 4-(5-benzo(1,3)dioxol-5-yl-4-pyridin-2-yl-1H-imidazol-2-yl)benzamide] results in increased expression of TNFSF11 mRNA (PMID 27188386)
- [NOG protein co-treated with belinostat co-treated with dorsomorphin co-treated with 4-(5-benzo(1,3)dioxol-5-yl-4-pyridin-2-yl-1H-imidazol-2-yl)benzamide] results in increased expression of TNIK mRNA (PMID 27188386)
- [NOG protein co-treated with belinostat co-treated with dorsomorphin co-treated with 4-(5-benzo(1,3)dioxol-5-yl-4-pyridin-2-yl-1H-imidazol-2-yl)benzamide] results in increased expression of TNN mRNA (PMID 27188386)
- [NOG protein co-treated with belinostat co-treated with dorsomorphin co-treated with 4-(5-benzo(1,3)dioxol-5-yl-4-pyridin-2-yl-1H-imidazol-2-yl)benzamide] results in increased expression of TPD52L1 mRNA (PMID 27188386)
- [NOG protein co-treated with belinostat co-treated with dorsomorphin co-treated with 4-(5-benzo(1,3)dioxol-5-yl-4-pyridin-2-yl-1H-imidazol-2-yl)benzamide] results in increased expression of TRNP1 mRNA (PMID 27188386)
- [NOG protein co-treated with belinostat co-treated with dorsomorphin co-treated with 4-(5-benzo(1,3)dioxol-5-yl-4-pyridin-2-yl-1H-imidazol-2-yl)benzamide] results in increased expression of TTC29 mRNA (PMID 27188386)
- [NOG protein co-treated with belinostat co-treated with dorsomorphin co-treated with 4-(5-benzo(1,3)dioxol-5-yl-4-pyridin-2-yl-1H-imidazol-2-yl)benzamide] results in increased expression of UGT3A1 mRNA (PMID 27188386)
- [NOG protein co-treated with belinostat co-treated with dorsomorphin co-treated with 4-(5-benzo(1,3)dioxol-5-yl-4-pyridin-2-yl-1H-imidazol-2-yl)benzamide] results in increased expression of UGT8 mRNA (PMID 27188386)
- [NOG protein co-treated with belinostat co-treated with dorsomorphin co-treated with 4-(5-benzo(1,3)dioxol-5-yl-4-pyridin-2-yl-1H-imidazol-2-yl)benzamide] results in increased expression of USP28 mRNA (PMID 27188386)
- [NOG protein co-treated with belinostat co-treated with dorsomorphin co-treated with 4-(5-benzo(1,3)dioxol-5-yl-4-pyridin-2-yl-1H-imidazol-2-yl)benzamide] results in increased expression of UTF1 mRNA (PMID 27188386)
- [NOG protein co-treated with belinostat co-treated with dorsomorphin co-treated with 4-(5-benzo(1,3)dioxol-5-yl-4-pyridin-2-yl-1H-imidazol-2-yl)benzamide] results in increased expression of VASH2 mRNA (PMID 27188386)
- [NOG protein co-treated with belinostat co-treated with dorsomorphin co-treated with 4-(5-benzo(1,3)dioxol-5-yl-4-pyridin-2-yl-1H-imidazol-2-yl)benzamide] results in increased expression of VENTX mRNA (PMID 27188386)
- [NOG protein co-treated with belinostat co-treated with dorsomorphin co-treated with 4-(5-benzo(1,3)dioxol-5-yl-4-pyridin-2-yl-1H-imidazol-2-yl)benzamide] results in increased expression of VEPH1 mRNA (PMID 27188386)
- [NOG protein co-treated with belinostat co-treated with dorsomorphin co-treated with 4-(5-benzo(1,3)dioxol-5-yl-4-pyridin-2-yl-1H-imidazol-2-yl)benzamide] results in increased expression of WFDC2 mRNA (PMID 27188386)
- [NOG protein co-treated with belinostat co-treated with dorsomorphin co-treated with 4-(5-benzo(1,3)dioxol-5-yl-4-pyridin-2-yl-1H-imidazol-2-yl)benzamide] results in increased expression of WNT4 mRNA (PMID 27188386)
- [NOG protein co-treated with belinostat co-treated with dorsomorphin co-treated with 4-(5-benzo(1,3)dioxol-5-yl-4-pyridin-2-yl-1H-imidazol-2-yl)benzamide] results in increased expression of ZFP42 mRNA (PMID 27188386)
- [NOG protein co-treated with belinostat co-treated with dorsomorphin co-treated with 4-(5-benzo(1,3)dioxol-5-yl-4-pyridin-2-yl-1H-imidazol-2-yl)benzamide] results in increased expression of ZIC3 mRNA (PMID 27188386)
- Bortezomib promotes the reaction [belinostat results in increased cleavage of PARP1 protein] (PMID 18223231)
- Bortezomib inhibits the reaction [belinostat results in increased acetylation of RELA protein] (PMID 18223231)
- belinostat inhibits the reaction [UGT1A1 protein results in increased glucuronidation of Hymecromone] (PMID 33290829)
- belinostat inhibits the reaction [[UGT1A1 protein results in increased glucuronidation of Hymecromone] which results in increased chemical synthesis of 4-methylumbelliferyl glucuronide] (PMID 33290829)
- UGT1A1 gene polymorphism results in decreased glucuronidation of belinostat (PMID 23382909)
- UGT1A1 protein results in increased glucuronidation of belinostat (PMID 23382909)
- belinostat inhibits the reaction [UGT1A3 protein results in increased glucuronidation of Hymecromone] (PMID 33290829)
- belinostat inhibits the reaction [[UGT1A3 protein results in increased glucuronidation of Hymecromone] which results in increased chemical synthesis of 4-methylumbelliferyl glucuronide] (PMID 33290829)
- belinostat inhibits the reaction [UGT1A6 protein results in increased glucuronidation of Hymecromone] (PMID 33290829)
- belinostat inhibits the reaction [[UGT1A6 protein results in increased glucuronidation of Hymecromone] which results in increased chemical synthesis of 4-methylumbelliferyl glucuronide] (PMID 33290829)
- belinostat inhibits the reaction [UGT1A7 protein results in increased glucuronidation of Hymecromone] (PMID 33290829)
- belinostat inhibits the reaction [[UGT1A7 protein results in increased glucuronidation of Hymecromone] which results in increased chemical synthesis of 4-methylumbelliferyl glucuronide] (PMID 33290829)
- belinostat inhibits the reaction [UGT1A8 protein results in increased glucuronidation of Hymecromone] (PMID 33290829)
- belinostat inhibits the reaction [[UGT1A8 protein results in increased glucuronidation of Hymecromone] which results in increased chemical synthesis of 4-methylumbelliferyl glucuronide] (PMID 33290829)
- belinostat inhibits the reaction [UGT2B4 protein results in increased glucuronidation of Hymecromone] (PMID 33290829)
- belinostat inhibits the reaction [[UGT2B4 protein results in increased glucuronidation of Hymecromone] which results in increased chemical synthesis of 4-methylumbelliferyl glucuronide] (PMID 33290829)
- belinostat inhibits the reaction [UGT2B7 protein results in increased glucuronidation of Hymecromone] (PMID 33290829)
- belinostat inhibits the reaction [[UGT2B7 protein results in increased glucuronidation of Hymecromone] which results in increased chemical synthesis of 4-methylumbelliferyl glucuronide] (PMID 33290829)
- pyrvinium inhibits the reaction [belinostat results in increased expression of VIM protein] (PMID 23671600)
- belinostat results in decreased degradation of and results in increased stability of and results in increased expression of WWTR1 protein (PMID 23671600)
- pyrvinium inhibits the reaction [belinostat results in increased expression of WWTR1 protein] (PMID 23671600)
- belinostat results in decreased expression of and results in decreased phosphorylation of YAP1 protein (PMID 23671600)

Effects on cell and tissue processes:
- [belinostat co-treated with mirdametinib co-treated with MK 2206] results in increased apoptotic process, in HCT116 Cells (PMID 27634878)
- [belinostat co-treated with mirdametinib co-treated with MK 2206] results in increased apoptotic process, in A549 Cells (PMID 27634878)
- [belinostat co-treated with mirdametinib] results in increased apoptotic process, in HCT116 Cells (PMID 27634878)
- belinostat results in increased apoptotic process, in B-Lymphocytes, Tumor Cells, Cultured (PMID 18223231)
- belinostat results in increased apoptotic process, in B-Lymphocytes, Cell Line, Tumor (PMID 18223231)
- Bortezomib promotes the reaction [belinostat results in increased apoptotic process], in B-Lymphocytes, Tumor Cells, Cultured (PMID 18223231)
- Bortezomib promotes the reaction [belinostat results in increased apoptotic process], in B-Lymphocytes, Cell Line, Tumor (PMID 18223231)
- belinostat inhibits the reaction [Doxorubicin results in increased cell death], in Cell Line, Tumor (PMID 23671600)
- pyrvinium inhibits the reaction [belinostat inhibits the reaction [Doxorubicin results in increased cell death]], in Cell Line, Tumor (PMID 23671600)
- belinostat results in increased cell migration, in Cell Line, Tumor (PMID 23671600)
- pyrvinium inhibits the reaction [belinostat results in increased cell migration], in Cell Line, Tumor (PMID 23671600)
- belinostat results in increased positive regulation of apoptotic process, in Killer Cells, Natural (PMID 29301935)
- belinostat results in increased positive regulation of hippo signaling, in HEK293 Cells (PMID 23671600)
- belinostat results in increased positive regulation of interleukin-6 production, in Cell Line, Tumor (PMID 23671600)
- belinostat results in increased positive regulation of interleukin-8 production, in Cell Line, Tumor (PMID 23671600)
- belinostat results in increased positive regulation of transforming growth factor beta2 production, in Cell Line, Tumor (PMID 23671600)
- belinostat results in increased positive regulation of Wnt signaling pathway, in Cell Line, Tumor (PMID 23671600)
